Pathway figure: Hypothesized mechanism of E
Paper: The R1 Conjugative Plasmid Increases Escherichia coli Biofilm Formation through an Envelope Stress Response  . Xiaole Yang, et al. Appl Environ Microbiol. 2008 May;74(9):2690-2699. PMC2394867, F4
Automatic matches of the figure's words to Homo sapiens gene names (unchecked): MICA, TRA, VDAC1

Caption: Hypothesized mechanism of E. coli biofilm formation with R1drd19. Envelope stress caused by conjugative pili initiates the network. OmpA is the potential outer membrane protein that receives the signal from conjugative pili and then translates the signal to the sensor, CpxA, of the two-component system in which CpxR is the response regulator. Phosphorylated CpxR (CpxR-P) then regulates biofilm-related gene expression. RseA-σE is another system involved in the envelope stress response system and, to some extent, overlaps with the CpxAR system. In this pathway, RseA is the sensor to detect the envelope stress caused by conjugative pili. MicA is a negative antisense regulator of OmpA synthesis, and this sRNA is induced by the overexpression of σE. OM stands for outer membrane, and IM stands for inner membrane.
